EC 5.4.99.54: beta-seco-amyrin synthase

Class: Isomerases (EC 5.-.-.-) > Intramolecular transferases (EC 5.4.-.-) > Transferring other groups (EC 5.4.99.-)
Reaction catalysed:
- (S)-2,3-epoxysqualene = beta-seco-amyrin
Rhea reactions: (S)-2,3-epoxysqualene = beta-seco-amyrin (RHEA:31879)
Comments:
- The enzyme from Arabidopsis thaliana is multifunctional and produces about equal amounts of alpha- and beta-seco-amyrin.
- See EC 5.4.99.52.

Swiss-Prot proteins (1 in 1 organisms):
- Arabidopsis thaliana (Mouse-ear cress): PEN6 (Q9SYN1)
